EC 5.5.1.13: ent-copalyl diphosphate synthase

Other names: ent-CDP synthase; ent-kaurene synthase A; ent-kaurene synthetase A
Class: Isomerases (EC 5.-.-.-) > Intramolecular lyases (EC 5.5.-.-) > Intramolecular lyases (EC 5.5.1.-)
Reaction catalysed:
- (2E,6E,10E)-geranylgeranyl diphosphate = ent-copalyl diphosphate
Rhea reactions: (2E,6E,10E)-geranylgeranyl diphosphate = ent-copalyl diphosphate (RHEA:14841)
Comments:
- Part of a bifunctional enzyme involved in the biosynthesis of kaurene.
- See also EC 4.2.3.19.
Cofactors recorded on its proteins: Mg(2+) (19), a divalent metal cation (1)
Pathways recorded on its proteins:
- Plant hormone biosynthesis; gibberellin biosynthesis (11)
- Secondary metabolite biosynthesis; terpenoid biosynthesis (9)
- Antibiotic biosynthesis (1)

Swiss-Prot proteins (20 in 15 organisms):
- Arabidopsis thaliana (Mouse-ear cress): GA1 (Q38802)
- Aspergillus nidulans (strain FGSC A4 / ATCC 38163 / CBS 112.46 / NRRL 194 / M139) (Emericella nidulans): pbcA (A0A1U8QHE3)
- Fusarium fujikuroi (Bakanae and foot rot disease fungus) (Gibberella fujikuroi): cps (Q9UVY5)
- Gibberella fujikuroi (strain CBS 195.34 / IMI 58289 / NRRL A-6831) (Bakanae and foot rot disease fungus) (Fusarium fujikuroi): CPS/KS (S0EA85)
- Isodon eriocalyx (Plectranthus eriocalyx): CPS1 (G3E4M6), CPS2 (G3E4M4), CPS3 (A0A3G1QTU5)
- Isodon japonicus (Scutellaria japonica): CPS1 (A0A5P8DI15)
- Isodon rubescens (Rabdosia rubescens): CPS4 (A0A1W6QDJ1), CPS5 (A0A1X9ISN9)
- Oryza sativa subsp. indica (Rice): CPS2 (Q5MQ85)
- Oryza sativa subsp. japonica (Rice): CPS1 (Q6ET36), CPS2 (Q6Z5I0)
- Phaeosphaeria sp. (strain L487): O13284
- Physcomitrium patens (Spreading-leaved earth moss) (Physcomitrella patens): CPS/KS (A5A8G0)
- Pisum sativum (Garden pea) (Lathyrus oleraceus): O04408
- Salvia miltiorrhiza (Chinese sage): CPS5 (A0A0U3LQ20)
- Streptomyces sp. (strain KO-3988): ent-cdps (Q5KSN5)
- Zea mays (Maize): AN1 (Q41771), CPPS2 (A0A1D6K6U5)
